MNXR186057: reaction in the MetaNetX namespace

Reaction: lipid A (E. coli) + a 1-hexadecanoyl-2-acyl-sn-glycero-3-phosphocholine = 2-Acylglycero-Phosphocholines + hepta-acyl lipid A (E. coli)
Not balanced or not checked.
Compounds:
- lipid A (E. coli) (MNXM4655; chebi:134257), C94H174N2O25P2, charge -4, SMILES CCCCCCCCCCCCCC(=O)O[C@H](CCCCCCCCCCC)CC(=O)O[C@@H]1[C@@H](NC(=O)C[C@@H](CCCCCCCCCCC)OC(=O)CCCCCCCCCCC)[C@H](OC[C@H]2O[C@H](OP(=O)([O-])[O-])[C@H](NC(=O)C[C@H](O)CCCCCCCCCCC)[C@@H](OC(=O)C[C@H](O)CCCCCCCCCCC)[C@@H]2O)O[C@H](CO)[C@H]1OP(=O)([O-])[O-]
- a 1-hexadecanoyl-2-acyl-sn-glycero-3-phosphocholine (MNXM727588; chebi:77369), C25H49NO8P*, charge 0, SMILES [*]C(=O)O[C@H](COC(=O)CCCCCCCCCCCCCCC)COP(=O)([O-])OCC[N+](C)(C)C
- 2-Acylglycero-Phosphocholines (MNXM478419; seedM:cpd21856), C9H19NO7P*, charge 0, SMILES [*]C(=O)O[C@H](CO)COP(=O)([O-])OCC[N+](C)(C)C
- hepta-acyl lipid A (E. coli) (MNXM737467; chebi:87048), C110H204N2O26P2, charge -4, SMILES CCCCCCCCCCCCCCCC(=O)O[C@H](CCCCCCCCCCC)CC(=O)N[C@H]1[C@@H](OP(=O)([O-])[O-])O[C@H](CO[C@@H]2O[C@H](CO)[C@@H](OP(=O)([O-])[O-])[C@H](OC(=O)C[C@@H](CCCCCCCCCCC)OC(=O)CCCCCCCCCCCCC)[C@H]2NC(=O)C[C@@H](CCCCCCCCCCC)OC(=O)CCCCCCCCCCC)[C@@H](O)[C@@H]1OC(=O)C[C@H](O)CCCCCCCCCCC

The same reaction in each source database:
- ModelSEED rxn45024: Diphosphoryl hexaacyl lipid A + CPD-17523 = hepta-acylated KDO(2)-lipid (A) + 2-Acylglycero-Phosphocholines
